WDR20: pathway-derived functional interactions
Reactome functional interaction network. Organism: Homo sapiens.

WDR20 is functionally linked, without direction, to [same complex] AR, USP12, WDR48.